Curated chemical-gene interactions, Comparative Toxicogenomics Database
Organism: Gallus gallus

The compound results in increased activity of protein:
- TRPM8 (PMID 29054683)

Effects on cell and tissue processes:
- [the compound results in increased activity of TRPM8 protein] which results in increased positive regulation of cytosolic calcium ion concentration, in HEK293 Cells (PMID 29054683)
- the compound results in increased positive regulation of cytosolic calcium ion concentration, in HEK293 Cells (PMID 29054683)

Compound: Praziquantel (MeSH D011223)
